Reactions and enzymes of one metabolic pathway
- tRNA dimethylallyltransferase (EC 2.5.1.75) [Homo sapiens TRIT1; Mus musculus Trit1; Saccharomyces cerevisiae S288C MOD5; Escherichia coli K-12 miaA; Arabidopsis thaliana IPT2, IPT9; Bacillus subtilis subsp. subtilis str. 168 miaA]: dimethylallyl diphosphate + adenosine 37 in tRNA = N6-(dimethylallyl)adenosine37 in tRNA + diphosphate
   note: natural substrates, nucleotide
   ids: MetaCyc RXN0-6274; BRENDA BS452214
- no enzyme assigned: cis-Prenyl-tRNA <=> cis-Zeatin riboside monophosphate
   note: natural substrates, nucleotide
   ids: KEGG R08078; MetaCyc RXN-4545
- no enzyme assigned: N6-(3-methylbut-2-en-1-yl)-adenosine37 in tRNA + dioxygen + reduced two electron carrier = cis-hydroxy-prenyl-tRNA + H2O + oxidized electron carrier
   note: natural substrates, generic, nucleotide
   ids: MetaCyc RXN-4544
- no enzyme assigned: cis-Zeatin riboside monophosphate + H2O <=> cis-Zeatin riboside + Orthophosphate
   note: natural substrates
   ids: KEGG R08079; MetaCyc RXN-4542
- no enzyme assigned: cis-Zeatin riboside + H2O <=> cis-Zeatin + D-Ribose
   note: natural substrates
   ids: KEGG R08080; MetaCyc RXN-4541
Gene names in square brackets are Swiss-Prot proteins with that EC number.

Pathway: cis-zeatin biosynthesis (MetaCyc pathway; reactions matched in BKMS-react)